prostaglandin reductase 2
KEGG ortholog K13949
Symbol: PTGR2, ZADH1
EC: 1.3.1.48

[Reactions catalysed]
Leukotriene B4 + NAD+ <=> 12-Keto-leukotriene B4 + H+ + NADH (R03863)
Leukotriene B4 + NADP+ <=> 12-Keto-leukotriene B4 + H+ + NADPH (R03864)
(5Z)-11alpha-Hydroxy-9,15-dioxoprostanoate + NAD+ <=> (5Z,13E)-11alpha-Hydroxy-9,15-dioxoprost-5,13-dienoate + NADH + H+ (R04556)
(5Z)-11alpha-Hydroxy-9,15-dioxoprostanoate + NADP+ <=> (5Z,13E)-11alpha-Hydroxy-9,15-dioxoprost-5,13-dienoate + NADPH + H+ (R04557)
11alpha-Hydroxy-9,15-dioxoprostanoate + NAD+ <=> (13E)-11alpha-Hydroxy-9,15-dioxoprost-13-enoate + NADH + H+ (R13041)
11alpha-Hydroxy-9,15-dioxoprostanoate + NADP+ <=> (13E)-11alpha-Hydroxy-9,15-dioxoprost-13-enoate + NADPH + H+ (R13042)

[Pathways]
Arachidonic acid metabolism (map00590)

[Functional classification]
Enzymes > 1. Oxidoreductases > 1.3  Acting on the CH-CH group of donors > 1.3.1  With NAD+ or NADP+ as acceptor > 1.3.1.48  13,14-dehydro-15-oxoprostaglandin 13-reductase

[Genes in model organisms]
Homo sapiens (human): PTGR2
Mus musculus (house mouse): Ptgr2
Caenorhabditis elegans (nematode): M106.3
Rattus norvegicus (rat): Ptgr2
Danio rerio (zebrafish): ptgr2

[Cross-references]
GO: 0047522

[References]
Zhang L et al. Cloning and characterization of a novel splicing variant of the ZADH1 gene. Cytogenet Genome Res 103:79-83 (2003) doi:10.1159/000076293
Wu YH et al. Structural basis for catalytic and inhibitory mechanisms of human prostaglandin reductase PTGR2. Structure 16:1714-23 (2008) doi:10.1016/j.str.2008.09.007
